Signed pathway graph from Reactome. Organism: Homo sapiens.

NOTCH2 activates or gives rise to (+) NOTCH2
NOTCH3 activates or gives rise to (+) NOTCH3
NOTCH4 activates or gives rise to (+) NOTCH4
UniProt:P46531 NOTCH1 subunit 1755 2556 1755-2556 activates or gives rise to (+) UniProt:P46531 NOTCH1 subunit 1755 2556 1755-2556

Genes (4): NOTCH1, NOTCH2, NOTCH3, NOTCH4

Pathway: NICD trafficks to nucleus